(3-methylphenyl)itaconyl-CoA (cpd22032) in ModelSEED biochemistry

formula C33H41N7O19P3S, charge -5, mass 969.0; SMILES Cc1cccc(/C=C(\CC(=O)[O-])C(=O)SCCNC(=O)CCNC(=O)[C@H](O)C(C)(C)COP(=O)([O-])OP(=O)([O-])OC[C@H]2O[C@@H](n3cnc4c(N)ncnc43)[C@H](O)[C@@H]2OP(=O)([O-])[O-])c1; InChIKey NUYXAUMLJJDWJX-GUJMCAJJSA-I

Synonyms: 3-methylphenylitaconyl-CoA

MetaCyc 3-METHYLPHENYLITACONYL-COA

Formed in:
- (3-methylbenzyl)succinyl-CoA + Acceptor <=> (3-methylphenyl)itaconyl-CoA + Donor-H2 (rxn25570)
Consumed in:
- H2O + CoA + (3-methylphenyl)itaconyl-CoA + Acceptor <=> Succinyl-CoA + 3-methylbenzoyl-CoA + Donor-H2 (rxn25579)